(-)-Medicocarpin (cpd14942) in ModelSEED biochemistry

formula C22H24O9, charge 0, mass 432.0; SMILES COc1ccc2c(c1)O[C@H]1c3ccc(O[C@@H]4O[C@H](CO)[C@@H](O)[C@H](O)[C@H]4O)cc3OC[C@@H]21; InChIKey PVEMGMOWXQUWRD-NJAOXFEXSA-N

Synonyms: (-)-medicarpin-3-O-glucoside; Medicarpin 3-O-glucoside

KEGG C16223; MetaCyc CPD-4122

Formed in:
- UDP-glucose + (-)-Medicarpin => UDP + H+ + (-)-Medicocarpin (rxn07554, EC 2.4.1.170)
- (-)-Medicarpin => (-)-Medicocarpin (rxn07557)
- (-)-Medicarpin + UDP-GLUCOSE => UDP + H+ + (-)-Medicocarpin (rxn23895, EC 2.4.1.170)
- H2O + Medicarpin 3-O-glucoside-6'-malonate => H+ + Malonate + (-)-Medicocarpin (rxn23897)
- beta-D-Glucose + (-)-Medicarpin => H2O + (-)-Medicocarpin (rxn23898)
- D-Glucose + (-)-Medicarpin => H2O + (-)-Medicocarpin (rxn41960)
Consumed in:
- Malonyl-CoA + (-)-Medicocarpin <=> CoA + Medicarpin 3-O-glucoside-6'-malonate (rxn07555, EC 2.3.1.115)
- (-)-Medicocarpin => Medicarpin 3-O-glucoside-6'-malonate (rxn07556)
- H2O + ATP + Malonyl-CoA + (-)-Medicocarpin <=> CoA + PPi + AMP + H+ + Medicarpin 3-O-glucoside-6'-malonate (rxn23896, EC 2.3.1.115)